Relations of Homo sapiens 24,25-dihydrolanosterol in Recon X, through Pathway Commons
These relations were computed from reaction records, so a cited paper may support only one of the underlying steps.

24,25-dihydrolanosterol is produced from lanosterol [PMID 14404284, 23050906, 24095826]; methylene group [PMID 11111101].
24,25-dihydrolanosterol is used to produce lanosterol; methylene group [PMID 11111101].
24,25-dihydrolanosterol reacts with carbon dioxide [PMID 11111101].